# TSC22 domain family protein 1
KEGG ortholog K29052
Symbol: TSC22D1

## Genes in model organisms
* Homo sapiens (human): TSC22D1
* Drosophila melanogaster (fruit fly): bun
